SNARE complex STX4-SNAP29-SEC22b
Organism: Homo sapiens
Complex Portal accession: CPX-26524
Assembly: Heterotrimer

SNARE complex required for the fusion of the double-membraned autophagosome with the single-membraned lysosome during starvation-induced bulk autophagy. Mediates membrane fusion through the spontaneous assembly of four complementary SNARE (soluble N-ethylmaleimide-sensitive factor attachment protein receptors) motifs. SNAREs bind to each other in-trans, that is, with SNAREs anchored in each apposed tethered membrane. The assembly process leads to a tight connection between the fusing membranes and initiates membrane fusion.

Properties: When interacting sets of SNAREs are combined, the SNARE motifs spontaneously associate to form elongated coiled coils of four intertwined, parallel alpha-helices (a SNAREpin), with each helix being provided by a different SNARE motif. The centre of the bundle contains 16 stacked layers of interacting side chains. These layers are largely hydrophobic, except for a central 0 layer that contains three highly conserved glutamine (Q) residues and one highly conserved arginine (R) residue. SNARE motifs are classified into Qa-, Qb-, Qc- and R-SNAREs and the hetero-oligomeric SNARE complexes that drive membrane fusion require that each parallel four-helix bundles is invariant and contains one each of the Qa-, Qb-, Qc- and R-SNAREs. SNAP29 contains both a Qb- and Qc-SNARE motif.

Gene Ontology: lysosomal membrane (GO:0005765); SNARE complex (GO:0031201); autophagosome membrane (GO:0000421); vesicle fusion (GO:0006906); macroautophagy (GO:0016236); cellular response to starvation (GO:0009267)

Components:
1. SEC22B (Vesicle-trafficking protein SEC22b, UniProt O75396), 1 copy
2. SNAP29 (Synaptosomal-associated protein 29, UniProt O95721), 1 copy
3. STX4 (Syntaxin-4, UniProt Q12846), 1 copy

Evidence: biological system reconstruction evidence based on paralogy evidence used in manual assertion (ECO:0005546)
References: PMID 25686604, PMID 29790818, PMID 37848589, PMID 23217709, PMID 30655294, PMID 38534345